Curated chemical-gene interactions, Comparative Toxicogenomics Database
Organism: Mus musculus

The compound results in increased expression of mRNA:
- Cyp26a1, Dazl, Ddx4, Dmc1, Dmrt1, Dppa3, Esrrb, Nanog, Pou5f1, Prdm14, Sox2, Stra8, Zfp42 (PMID 31288075)
- Cyp2b10, Cyp2c29, Cyp3a11 (PMID 19041682)
- Esr2, Lox (PMID 30680337)
- Lep, Retn (PMID 18417718)
- Il4 (PMID 12709020)
- Ptgs2 (PMID 20954072)
- S100g (PMID 15509668)

The compound results in decreased expression of mRNA:
- Fos, Gpx1, Jun, Ndufa1, Ndufb6, Ucp2 (PMID 32645552)
- Bdnf (PMID 35662570)
- Cyp2c40 (PMID 19041682)
- Pgr (PMID 30680337)
- Rarb (PMID 31288075)

The compound results in increased expression of protein:
- C3, Ltf (PMID 11390168)
- Bax (PMID 23677851)
- Bcl2 (PMID 24604882)
- Il4 (PMID 12709020)
- S100g (PMID 15509668)

The compound results in decreased expression of protein:
- Gli1, Mki67, Shh, Smo (PMID 39111523)
- Bcl2 (PMID 23677851)
- Bdnf (PMID 35662570)

The compound analog results in decreased expression of mRNA:
- Ar, Cdh2, Esr1, Tlr4, Vcl (PMID 25242005)

The compound analog results in increased expression of mRNA:
- Cdh2, Esr1, Pgr, Vim (PMID 25242005)

The compound results in increased phosphorylation of protein:
- Mapk1, Mapk3 (PMID 23677851)
- Akt1 (PMID 29484677)

The compound analog results in increased expression of protein:
- Esr1, Fshr, Inhbb (PMID 25242005)

The compound results in increased secretion of protein:
- Il1b, Il6 (PMID 29484677)
- Tnf (PMID 24039973)

The compound results in increased cleavage of protein:
- Casp3, Parp1 (PMID 23677851)

The compound analog results in decreased phosphorylation of protein:
- Mapk1, Mapk3 (PMID 25242005)

The compound results in decreased phosphorylation of protein:
- Mapk1, Mapk3 (PMID 29484677)

The compound affects the expression of mRNA:
- Adipoq (PMID 18417718)

The compound analog results in decreased expression of protein:
- Esr1 (PMID 25242005)

The compound results in increased activity of protein:
- Gper1 (PMID 24604882)

The compound results in decreased secretion of protein:
- Ifna (PMID 24039973)

The compound results in decreased expression of protein modified form:
- Ntrk2 (PMID 35662570)

Interactions in context:
- the compound inhibits the reaction [AHR protein binds to CYP1A1 promoter] (PMID 11248424)
- the compound inhibits the reaction [Dihydrotestosterone binds to AR protein] (PMID 12805653)
- BDNF protein inhibits the reaction [the compound results in decreased expression of NTRK2 protein modified form] (PMID 35662570)
- BDNF protein results in decreased susceptibility to the compound (PMID 35662570)
- [BDNF protein results in decreased susceptibility to the compound] which results in increased expression of CREB1 protein (PMID 35662570)
- [BDNF protein results in decreased susceptibility to the compound] which results in increased expression of CREB1 protein modified form (PMID 35662570)
- [BDNF protein results in decreased susceptibility to the compound] which results in increased expression of NTRK2 protein (PMID 35662570)
- the compound promotes the reaction [[OVAL protein co-treated with Aluminum Hydroxide] results in increased expression of and results in increased cleavage of CASP1 protein] (PMID 38176579)
- the compound promotes the reaction [[OVAL protein co-treated with Aluminum Hydroxide] results in increased expression of CASP1 mRNA] (PMID 38176579)
- Acetylcysteine affects the reaction [the compound results in increased cleavage of CASP3 protein] (PMID 23677851)
- U 0126 inhibits the reaction [the compound results in increased cleavage of CASP3 protein] (PMID 23677851)
- the compound results in increased phosphorylation of and results in increased localization of and results in increased activity of CREB1 protein (PMID 20954072)
- the compound promotes the reaction [[Ovalbumin co-treated with Aluminum Hydroxide] results in increased expression of CRLF2 mRNA] (PMID 36029577)
- the compound promotes the reaction [[Ovalbumin co-treated with Aluminum Hydroxide] results in increased expression of CRLF2 protein] (PMID 36029577)
- the compound inhibits the reaction [Tetrachlorodibenzodioxin results in increased activity of CYP1A1 protein] (PMID 11248424)
- the compound inhibits the reaction [Tetrachlorodibenzodioxin results in increased expression of CYP1A1 mRNA] (PMID 11248424)
- NR1I3 gene mutant form affects the reaction [the compound results in increased expression of CYP2B10 mRNA] (PMID 19041682)
- NR1I3 gene mutant form affects the reaction [the compound results in increased expression of CYP2C29 mRNA] (PMID 19041682)
- NR1I3 affects the reaction [the compound results in decreased expression of CYP2C40 mRNA] (PMID 19041682)
- NR1I3 gene mutant form affects the reaction [the compound results in increased expression of CYP3A11 mRNA] (PMID 19041682)
- [Diethylhexyl Phthalate co-treated with Dibutyl Phthalate co-treated with butylbenzyl phthalate co-treated with the compound co-treated with octylphenol] results in increased expression of DICER1 mRNA (PMID 33086190)
- [Diethylhexyl Phthalate co-treated with Dibutyl Phthalate co-treated with butylbenzyl phthalate co-treated with the compound co-treated with octylphenol] results in increased expression of DROSHA mRNA (PMID 33086190)
- [Diethylhexyl Phthalate co-treated with Dibutyl Phthalate co-treated with butylbenzyl phthalate co-treated with the compound co-treated with octylphenol] results in increased expression of DROSHA protein (PMID 33086190)
- the compound promotes the reaction [[Ovalbumin co-treated with Aluminum Hydroxide] results in increased expression of GATA3 mRNA] (PMID 36029577)
- purmorphamine inhibits the reaction [the compound results in decreased expression of GLI1 protein] (PMID 39111523)
- the compound promotes the reaction [[OVAL protein co-treated with Aluminum Hydroxide] results in increased expression of and results in increased cleavage of GSDMD mRNA] (PMID 38176579)
- the compound promotes the reaction [[OVAL protein co-treated with Aluminum Hydroxide] results in increased expression of and results in increased cleavage of GSDMD protein] (PMID 38176579)
- the compound inhibits the reaction [Lipopolysaccharides results in increased expression of IFNB1 mRNA] (PMID 18177342)
- the compound promotes the reaction [[OVAL protein co-treated with Aluminum Hydroxide] results in increased expression of IL18 mRNA] (PMID 38176579)
- the compound promotes the reaction [[OVAL protein co-treated with Aluminum Hydroxide] results in increased secretion of IL18 protein] (PMID 38176579)
- the compound promotes the reaction [[OVAL protein co-treated with Aluminum Hydroxide] results in increased expression of IL1B mRNA] (PMID 38176579)
- the compound promotes the reaction [[OVAL protein co-treated with Aluminum Hydroxide] results in increased secretion of IL1B protein] (PMID 38176579)
- 1,2-bis(2-aminophenoxy)ethane N,N,N',N'-tetraacetic acid acetoxymethyl ester inhibits the reaction [the compound results in increased expression of IL4 protein] (PMID 12709020)
- Nitrendipine inhibits the reaction [the compound results in increased expression of IL4 protein] (PMID 12709020)
- the compound promotes the reaction [NFATC3 protein binds to IL4 promoter] (PMID 12709020)
- the compound promotes the reaction [[Ovalbumin co-treated with Aluminum Hydroxide] results in increased expression of IL4 protein] (PMID 36029577)
- the compound promotes the reaction [[[Tetradecanoylphorbol Acetate co-treated with Ionomycin] promotes the reaction [NFATC3 protein binds to IL4 promoter]] which results in increased expression of IL4 mRNA] (PMID 12709020, 12709020)
- Tacrolimus inhibits the reaction [the compound promotes the reaction [NFATC3 protein binds to IL4 promoter]] (PMID 12709020)
- Tacrolimus inhibits the reaction [the compound results in increased expression of IL4 protein] (PMID 12709020)
- Thapsigargin inhibits the reaction [the compound results in increased expression of IL4 protein] (PMID 12709020)
- the compound promotes the reaction [[Ovalbumin co-treated with Aluminum Hydroxide] results in increased expression of IL5 protein] (PMID 36029577)
- the compound inhibits the reaction [Lipopolysaccharides results in increased expression of IL6 protein] (PMID 28168795)
- the compound promotes the reaction [[OVAL protein co-treated with Aluminum Hydroxide] results in increased expression of IL6 mRNA] (PMID 38176579)
- the compound promotes the reaction [[OVAL protein co-treated with Aluminum Hydroxide] results in increased secretion of IL6 protein] (PMID 38176579)
- the compound promotes the reaction [[Ovalbumin co-treated with Aluminum Hydroxide] results in increased expression of IL7R mRNA] (PMID 36029577)
- the compound promotes the reaction [[Ovalbumin co-treated with Aluminum Hydroxide] results in increased expression of IL7R protein] (PMID 36029577)
- the compound promotes the reaction [[Ovalbumin co-treated with Aluminum Hydroxide] results in increased phosphorylation of JAK1 protein] (PMID 36029577)
- the compound promotes the reaction [[Ovalbumin co-treated with Aluminum Hydroxide] results in increased phosphorylation of JAK2 protein] (PMID 36029577)
- [Diethylhexyl Phthalate co-treated with Dibutyl Phthalate co-treated with butylbenzyl phthalate co-treated with the compound co-treated with octylphenol] results in increased expression of and results in increased cleavage of MIR200B (PMID 33086190)
- [Diethylhexyl Phthalate co-treated with Dibutyl Phthalate co-treated with butylbenzyl phthalate co-treated with the compound co-treated with octylphenol] results in decreased expression of MIR203 (PMID 33086190)
- [Diethylhexyl Phthalate co-treated with Dibutyl Phthalate co-treated with butylbenzyl phthalate co-treated with the compound co-treated with octylphenol] results in decreased expression of MIR221 (PMID 33086190)
- [Diethylhexyl Phthalate co-treated with Dibutyl Phthalate co-treated with butylbenzyl phthalate co-treated with the compound co-treated with octylphenol] results in increased expression of and results in increased cleavage of MIR378A (PMID 33086190)
- [Diethylhexyl Phthalate co-treated with Dibutyl Phthalate co-treated with butylbenzyl phthalate co-treated with the compound co-treated with octylphenol] results in increased expression of and results in increased cleavage of MIR503 (PMID 33086190)
- [Diethylhexyl Phthalate co-treated with Dibutyl Phthalate co-treated with butylbenzyl phthalate co-treated with the compound co-treated with octylphenol] results in increased expression of and results in increased cleavage of MIR96 (PMID 33086190)
- purmorphamine inhibits the reaction [the compound results in decreased expression of MKI67 protein] (PMID 39111523)
- the compound inhibits the reaction [Lipopolysaccharides results in increased activity of NFKB1 protein] (PMID 17015962)
- the compound promotes the reaction [[OVAL protein co-treated with Aluminum Hydroxide] results in increased expression of NLRP3 protein] (PMID 38176579)
- the compound results in increased expression of [[OVAL protein co-treated with Aluminum Hydroxide] results in increased expression of NLRP3 mRNA] (PMID 38176579)
- the compound inhibits the reaction [Lipopolysaccharides results in increased expression of NOS2 protein] (PMID 28168795)
- NR1I2 protein results in increased susceptibility to the compound (PMID 21376070)
- the compound affects the reaction [NR1I3 affects the susceptibility to Zoxazolamine] (PMID 19041682)
- the compound binds to and results in increased activity of NR1I3 protein (PMID 18832183)
- the compound inhibits the reaction [Androstane-3,17-diol binds to and results in decreased activity of NR1I3 protein] (PMID 18832183)
- the compound promotes the reaction [[OVAL protein co-treated with Aluminum Hydroxide] results in increased expression of PYCARD mRNA] (PMID 38176579)
- the compound promotes the reaction [[OVAL protein co-treated with Aluminum Hydroxide] results in increased expression of TNF mRNA] (PMID 38176579)
- the compound promotes the reaction [[OVAL protein co-treated with Aluminum Hydroxide] results in increased phosphorylation of RELA protein] (PMID 38176579)
- the compound promotes the reaction [[OVAL protein co-treated with Aluminum Hydroxide] results in increased secretion of TNF protein] (PMID 38176579)
- U 0126 inhibits the reaction [the compound results in increased cleavage of PARP1 protein] (PMID 23677851)
- the compound binds to and results in increased activity of PPARG protein (PMID 33049310)
- 2-(2-amino-3-methoxyphenyl)-4H-1-benzopyran-4-one inhibits the reaction [the compound results in increased expression of PTGS2 protein] (PMID 20954072)
- 2-(4-morpholinyl)-8-phenyl-4H-1-benzopyran-4-one inhibits the reaction [the compound results in increased expression of PTGS2 protein] (PMID 20954072)
- the compound inhibits the reaction [Lipopolysaccharides results in increased expression of PTGS2 protein] (PMID 28168795)
- the compound results in increased expression of and results in increased activity of PTGS2 protein (PMID 20954072)
- [the compound results in increased expression of and results in increased activity of PTGS2 protein] which results in increased chemical synthesis of Dinoprostone (PMID 20954072)
- SB 203580 inhibits the reaction [the compound results in increased expression of PTGS2 protein] (PMID 20954072)
- Fulvestrant inhibits the reaction [the compound results in increased expression of S100G mRNA] (PMID 15509668)
- Fulvestrant inhibits the reaction [the compound results in increased expression of S100G protein] (PMID 15509668)
- Mifepristone inhibits the reaction [the compound results in increased expression of S100G mRNA] (PMID 15509668)
- Mifepristone inhibits the reaction [the compound results in increased expression of S100G protein] (PMID 15509668)
- purmorphamine inhibits the reaction [the compound results in decreased expression of SHH protein] (PMID 39111523)
- purmorphamine inhibits the reaction [the compound results in decreased expression of SMO protein] (PMID 39111523)
- the compound promotes the reaction [[Ovalbumin co-treated with Aluminum Hydroxide] results in increased phosphorylation of STAT3 protein] (PMID 36029577)
- the compound inhibits the reaction [Lipopolysaccharides results in increased expression of TNF protein] (PMID 28168795)
- the compound promotes the reaction [[Ovalbumin co-treated with Aluminum Hydroxide] results in increased expression of TNFRSF4 mRNA] (PMID 36029577)
- the compound promotes the reaction [[Ovalbumin co-treated with Aluminum Hydroxide] results in increased expression of TNFSF4 mRNA] (PMID 36029577)
- the compound promotes the reaction [[Ovalbumin co-treated with Aluminum Hydroxide] results in increased expression of TSLP protein] (PMID 36029577)

Effects on cell and tissue processes:
- Acetylcysteine inhibits the reaction [the compound results in increased apoptotic process], in Sertoli Cells, Cell Line (PMID 23677851)
- the compound results in increased apoptotic process, in Sertoli Cells, Cell Line (PMID 23677851)
- the compound results in increased apoptotic process, in Oocytes (PMID 32645552)
- U 0126 inhibits the reaction [the compound results in increased apoptotic process], in Sertoli Cells, Cell Line (PMID 23677851)
- the compound inhibits the reaction [Lipopolysaccharides results in increased B cell proliferation], in Spleen, Cells, Cultured (PMID 28168795)
- the compound inhibits the reaction [Lipopolysaccharides results in increased B cell proliferation], in Spleen (PMID 28168795)
- the compound results in increased cell death, in Bone Marrow, Macrophages, Cells, Cultured (PMID 28168795)
- Acetylcysteine affects the reaction [the compound results in decreased cell growth], in Sertoli Cells, Cell Line (PMID 23677851)
- the compound results in decreased cell growth, in Sertoli Cells, Cell Line (PMID 23677851)
- U 0126 inhibits the reaction [the compound results in decreased cell growth], in Sertoli Cells, Cell Line (PMID 23677851)
- the compound analog affects cell population proliferation, in Sertoli Cells, Cell Line (PMID 25242005)
- the compound affects chromosome localization, in Oocytes, Cell Nucleus (PMID 32645552)
- the compound results in decreased fat cell differentiation, in 3T3 Cells (PMID 24155963)
- the compound results in decreased histone methylation, in 3T3 Cells (PMID 24604882)
- the compound promotes the reaction [[OVAL protein co-treated with Aluminum Hydroxide] results in increased mast cell migration], in Nasal Mucosa (PMID 38176579)
- the compound affects meiotic spindle organization, in Oocytes (PMID 32645552)
- the compound affects mitochondrion localization, in Oocytes, Mitochondria (PMID 32645552)
- the compound results in increased necrotic cell death, in Sertoli Cells, Cell Line (PMID 23677851)
- the compound results in increased negative regulation of cell population proliferation, in Neural Stem Cells, Cell Line, Tumor (PMID 35662570)
- the compound results in decreased neural precursor cell proliferation, in Embryo, Mammalian, Neural Stem Cells, Cell Line, Transformed (PMID 39111523)
- [the compound results in decreased neural precursor cell proliferation] which results in decreased expression of MKI67 protein, in Embryo, Mammalian, Neural Stem Cells, Cell Line, Transformed (PMID 39111523)
- purmorphamine inhibits the reaction [the compound results in decreased neural precursor cell proliferation], in Embryo, Mammalian, Neural Stem Cells, Cell Line, Transformed (PMID 39111523)
- purmorphamine inhibits the reaction [[the compound results in decreased neural precursor cell proliferation] which results in decreased expression of MKI67 protein], in Embryo, Mammalian, Neural Stem Cells, Cell Line, Transformed (PMID 39111523)
- the compound inhibits the reaction [Lipopolysaccharides results in increased nitric oxide biosynthetic process], in Bone Marrow, Macrophages, Cells, Cultured (PMID 28168795)
- the compound affects oocyte development, in Oocytes (PMID 32645552)
- the compound affects ovarian follicle atresia, in Ovarian Follicle (PMID 32645552)
- the compound affects polar body extrusion after meiotic divisions, in Oocytes (PMID 32645552)
- the compound results in increased positive regulation of cell death, in Microglia, Cells, Cultured (PMID 29484677)
- the compound promotes the reaction [[Ovalbumin co-treated with Aluminum Hydroxide] results in increased positive regulation of eosinophil extravasation], in Nasal Mucosa (PMID 36029577)
- the compound promotes the reaction [[OVAL protein co-treated with Aluminum Hydroxide] results in increased positive regulation of eosinophil extravasation], in Nasal Mucosa (PMID 38176579)
- ethyl 6-(N-(2-chloro-4-fluorophenyl)sulfamoyl)cyclohex-1-ene-1-carboxylate inhibits the reaction [the compound results in increased positive regulation of nitric oxide biosynthetic process], in Microglia, Cell Line, Transformed (PMID 30481583)
- the compound results in increased positive regulation of nitric oxide biosynthetic process, in Microglia, Cell Line, Transformed (PMID 30481583)
- ethyl 6-(N-(2-chloro-4-fluorophenyl)sulfamoyl)cyclohex-1-ene-1-carboxylate inhibits the reaction [the compound results in increased positive regulation of prostaglandin biosynthetic process], in Microglia, Cell Line, Transformed (PMID 30481583)
- ethyl 6-(N-(2-chloro-4-fluorophenyl)sulfamoyl)cyclohex-1-ene-1-carboxylate inhibits the reaction [[the compound results in increased positive regulation of prostaglandin biosynthetic process] which results in increased abundance of Dinoprostone], in Microglia, Cell Line, Transformed (PMID 30481583)
- the compound results in increased positive regulation of prostaglandin biosynthetic process, in Microglia, Cell Line, Transformed (PMID 30481583)
- [the compound results in increased positive regulation of prostaglandin biosynthetic process] which results in increased abundance of Dinoprostone, in Microglia, Cell Line, Transformed (PMID 30481583)
- the compound promotes the reaction [[OVAL protein co-treated with Aluminum Hydroxide] results in increased positive regulation of pyroptosis], in Nasal Mucosa (PMID 38176579)
- the compound results in increased reactive oxygen species biosynthetic process, in Sertoli Cells, Cell Line (PMID 23677851)
- the compound affects reactive oxygen species metabolic process, in Oocytes (PMID 32645552)
- [the compound affects reactive oxygen species metabolic process] which results in increased abundance of Reactive Oxygen Species, in Oocytes (PMID 32645552)
- the compound results in increased regulation of cell cycle, in Sertoli Cells, Cell Line (PMID 23677851)
- the compound affects regulation of mitochondrial membrane potential, in Oocytes, Mitochondria (PMID 32645552)
- the compound affects response to oxidative stress, in 3T3 Cells (PMID 24604882)

Compound: nonylphenol (MeSH C025256)
